# CCR4-NOT complex, CNOT7-CNOT6-specific

Organism: Homo sapiens
Source: CORUM
Cell line: HeLa cells
Purification: coimmunoprecipitation; reverse phase chromatography
Reference: PMID 19558367

The core complex consists of 7 subunits (CNOT1, CNOT2, CNOT3, CNOT9, CNOT10, TAB182 and C2ORF29) and is associated with variable deadenylases (CNOT6, CNOT6L, CNOT7 and CNOT8) (PMID: 19558367).

Subunits (9):
- CNOT11 (CCR4-NOT transcription complex subunit 11): CCR4-NOT transcription complex subunit 11
- CNOT9 (CCR4-NOT transcription complex subunit 9): CCR4-NOT transcription complex subunit 9
- CNOT7 (CCR4-NOT transcription complex subunit 7): CCR4-NOT transcription complex subunit 7
- CNOT2 (CCR4-NOT transcription complex subunit 2): CCR4-NOT transcription complex subunit 2
- CNOT3 (CCR4-NOT transcription complex subunit 3): CCR4-NOT transcription complex subunit 3
- CNOT1 (CCR4-NOT transcription complex subunit 1): CCR4-NOT transcription complex subunit 1
- CNOT12 (CCR4-NOT transcription complex subunit 12): 182 kDa tankyrase-1-binding protein
- CNOT10 (CCR4-NOT transcription complex subunit 10): CCR4-NOT transcription complex subunit 10
- CNOT6 (CCR4-NOT transcription complex subunit 6): CCR4-NOT transcription complex subunit 6

Synonyms: CCR4-NOT deadenylase CNOT7-CNOT6 complex
Functions: nuclear-transcribed mRNA catabolic process, deadenylation-dependent decay; nuclear-transcribed mRNA poly(A) tail shortening; RNA binding; regulation of DNA-templated transcription; CCR4-NOT complex
